Pathway: glycerophospholipid metabolism
Organism: Rhizobium johnstonii (strain DSM 114642 / LMG 32736 / 3841) (Rhizobium leguminosarum bv. viciae)

Class: Membrane lipid metabolism

Member: Glycerol-3-phosphate dehydrogenase [NAD(P)+], gene gpsA (RL4493), UniProt Q1MAQ9, EC 1.1.1.94
  dihydroxyacetone phosphate + NADH + H(+) => sn-glycerol 3-phosphate + NAD(+) [RHEA:11092]
  dihydroxyacetone phosphate + NADPH + H(+) => sn-glycerol 3-phosphate + NADP(+) [RHEA:11096]
  Location: Cytoplasm
  Evidence for the pathway: by sequence model
